Organism: Anaeromyxobacter dehalogenans (strain ATCC BAA-258 / DSM 21875 / 2CP-1)

Member: Phosphate acyltransferase, gene plsX (A2cp1_2935), UniProt B8JEX6, EC 2.3.1.274
  a fatty acyl-[ACP] + phosphate = an acyl phosphate + holo-[ACP] [RHEA:42292]
  Location: Cytoplasm
  Function: Catalyzes the reversible formation of acyl-phosphate (acyl-PO(4)) from acyl-[acyl-carrier-protein] (acyl-ACP). This enzyme utilizes acyl-ACP as fatty acyl donor, but not acyl-CoA.
  Evidence for the pathway: by sequence model
Member: Glycerol-3-phosphate acyltransferase, gene plsY (A2cp1_4349), UniProt B8JBQ8, EC 2.3.1.275
  an acyl phosphate + sn-glycerol 3-phosphate = a 1-acyl-sn-glycero-3-phosphate + phosphate [RHEA:34075]
  Location: Cell inner membrane; Multi-pass membrane protein
  Evidence for the pathway: by sequence model

Pathway: phospholipid metabolism (lipid metabolism) in Anaeromyxobacter dehalogenans (strain ATCC BAA-258 / DSM 21875 / 2CP-1).
